Wnt-mediated fibrosis in CD
Small-molecule Wnt inhibitors are a potential novel therapy for intestinal fibrosis in Crohns disease. Amy Lewis, et al. Clin Sci (Lond). 2022 Oct;136(19):1405-1423. PMC9583737, F7

Binding of Wnt ligands to FZD receptors leads to canonical activation, inhibition of the β-catenin destruction complex, and an increase in dephosphorylated active β-catenin. β-catenin is then free to translocate to the nucleus, where along with cofactors such as CBP, it activates TCF/LEF-dependent gene transcription and as shown in the present study up-regulates Collagen-I. Conversely, inhibitors of the β-catenin-dependent transcription such as ICG-001 reduce Collagen-I expression. ICG-001 can also disrupt interactions between Smad3 and β-catenin are CBP-dependent []. In intestinal fibroblasts, the profibrotic cytokine TGFβ does not directly activate the canonical Wnt pathway in intestinal fibroblasts. Instead, TGFβ promotes noncanonical Wnt signalling mediated by FZD8/Wnt5B. Inhibiting either the FZD8 receptor with a small-molecule inhibitor (C1; 3235-0367) or blocking Wnt ligand production in TGFβ-stimulated fibroblasts, which also results in reduced Collagen-I expression from intestinal fibroblasts. These two parallel pathways can regulate Collagen-I independently but there is also potential for cross-talk, given that the TGFβR complex can associate with the FZD8 receptor and TGFβ1 can promote the accumulation of β-catenin in fibroblasts, which may prime cells to be more Wnt-responsive.

Possible Homo sapiens genes, matched automatically to the figure's text: APC, SMAD2, SMAD3
